Arginine and proline metabolism in Crypthecodinium cohnii
Subsystem of Berzins2022 - Crypthecodinium cohnii medium scale model (BioModels MODEL2112300001), a genome-scale metabolic model of Crypthecodinium cohnii. It holds 10 reactions.

reaction | equation | compartment | EC | gene rule | PMID
ORNDC: Ornithine Decarboxylase | L-Ornithine ⇌ CO2 + Putrescine | cytoplasm | 4.1.1.17 | - | -
PTOR: Putrescine:oxygen oxidoreductase | H2O + Oxygen + Putrescine ⇌ Ammonia + Hydrogen peroxide + 4-Aminobutyraldehyde | cytoplasm | 1.4.3.10, 1.4.3.22 | - | -
4ABUTD: 4-Aminobutyraldehyde:NAD+ oxidoreductase | H2O + NADP+ + 4-Aminobutyraldehyde ⇌ NADPH + H+ + 4-Aminobutanoate | cytoplasm | 1.2.1.3 | - | -
R01157: Agmatine amidinohydrolase | H2O + Agmatine ⇌ Putrescine + Urea | cytoplasm | 3.5.3.11 | - | -
ADMDC: Adenosylmethionine decarboxylase | S-Adenosyl-L-methionine + H+ ⇌ CO2 + S-Adenosylmethioninamine | cytoplasm | 4.1.1.50 | - | -
R00566: L-arginine carboxy-lyase (agmatine-forming) | L-Arginine ⇌ CO2 + Agmatine | cytoplasm | 4.1.1.19 | - | -
R00667: L-Ornithine:2-oxo-acid aminotransferase | 2-Oxoglutarate + L-Ornithine ⇌ L-Glutamate + L-Glutamate 5-semialdehyde | cytoplasm | 2.6.1.13 | - | -
R00245: L-glutamate gamma-semialdehyde:NAD+ oxidoreductase | H2O + NAD+ + L-Glutamate 5-semialdehyde ⇌ NADH + L-Glutamate + H+ | cytoplasm | 1.2.1.88 | - | -
P5CD: 1-pyrroline-5-carboxylate dehydrogenase | 2 H2O + NAD+ + (S)-1-Pyrroline-5-carboxylate ⇌ NADH + L-Glutamate + H+ | cytoplasm | 1.2.1.88 | - | -
R01251: L-Proline:NADP+ 5-oxidoreductase | NADP+ + L-Proline ⇌ NADPH + H+ + (S)-1-Pyrroline-5-carboxylate | cytoplasm | 1.5.1.2 | - | -